Glucose
Tilapia, Comparative Toxicogenomics Database, MeSH D005947

Glucose results in increased activity of protein:
- PFK (PMID 8410367)

Interactions in context:
- Chromium promotes the reaction [Glucose results in increased activity of PFK protein] (PMID 8410367)
